# Epidermolysis bullosa, dystrophica
KEGG disease H00587
Category: Congenital malformation

Inherited epidermolysis bullosa is a diverse group of disorders characterized by mechanically fragile skin that readily blister. The dystrophic forms of epidermolysis bullosa, in which tissue separation occurs in the dermis, are inherited in either autosomal dominant or autosomal recessive pattern. In the most severe subtype of recessive dystrophic epidermolysis bullosa, there is esophageal stenosis and pseudosyndactyly.

## Genes
- COL7A1 (collagen type VII alpha 1 chain)

## Drugs
- Beremagene geperpavec (COL7A1 mutation)
- Birch triterpenes
- Prademagene zamikeracel

## Parent group
- Epidermolysis bullosa

## Subgroups
- Autosomal dominant dystrophic epidermolysis bullosa (DDEB)
- Autosomal recessive dystrophic epidermolysis bullosa (RDEB)
- Epidermolysis bullosa pruriginosa (DEB-Pr)
- Epidermolysis bullosa, pretibial

## Classification
- Human diseases in ICD-11 classification > 14 Diseases of the skin > Genetic or developmental disorders affecting the skin > Genetically-determined epidermolysis bullosa > EC32  Dystrophic epidermolysis bullosa

## Cross-references
- ICD-11: EC32
- MeSH: D016108
- OMIM: 131750 226600 604129 131850 132000

## References
- Fine JD. Inherited epidermolysis bullosa: recent basic and clinical advances. Curr Opin Pediatr 22:453-8 (2010) doi:10.1097/MOP.0b013e32833bb74f
- Varki R et al. Epidermolysis bullosa. II. Type VII collagen mutations and phenotype-genotype correlations in the dystrophic subtypes. J Med Genet 44:181-92 (2007) PMID:16971478 [DDEB, RDEB]
- Drera B et al. Dystrophic epidermolysis bullosa pruriginosa in Italy: clinical and molecular characterization. Clin Genet 70:339-47 (2006) PMID:16965329 [DEB-Pr]
- Betts CM et al. Pretibial dystrophic epidermolysis bullosa: a recessively inherited COL7A1 splice site mutation affecting procollagen VII processing. Br J Dermatol 141:833-9 (1999) PMID:10583163 [pretibial]
